Regulation of Protease-activated Receptor Signaling by Posttranslational Modifications
Regulation of Protease-activated Receptor Signaling by Posttranslational Modifications. Neil Grimsey, et al. IUBMB Life. ;63(6):403-411. PMC3121918, F1

(1) N-linked glycosylation of PAR1 regulates surface expression and signaling. (2) Basal ubiquitination of PAR1 promotes retention at the cell surface and negatively regulates constitutive recycling. (3) Thrombin binds to and cleaves the N-terminus of PAR1, exposing a new N-terminus that functions as a tethered ligand, which induces conformational changes within the receptor that results in activation of heterotrimeric G proteins. (4) Activation of PAR1 results in rapid phosphorylation mediated by GRKs and the recruitment of arrestins, which promote the dissociation of receptor from G proteins. (5) After activation, PAR1 is internalized through clathrin-coated pits via an AP-2 dependent pathway that occurs independent of arrestins. (6) Once internalized, activated PAR1 is sorted from early endosomes/multivesicular bodies (MVBs) to lysosomes through a poorly understood process mediated by SNX1.
